Pathway: selenocysteinyl-tRNA(Sec) biosynthesis
Organism: Rickettsia africae (strain ESF-5)

Class: Aminoacyl-tRNA biosynthesis

Sub-pathway: L-seryl-tRNA(Sec) from L-serine and tRNA(Sec)
Step 1 of 1: Serine--tRNA ligase, gene serS (RAF_ORF1108), UniProt C3PLR3, EC 6.1.1.11
  tRNA(Ser) + L-serine + ATP = L-seryl-tRNA(Ser) + AMP + diphosphate + H(+) [RHEA:12292]
  tRNA(Sec) + L-serine + ATP = L-seryl-tRNA(Sec) + AMP + diphosphate + H(+) [RHEA:42580]
  Location: Cytoplasm
  Function: Catalyzes the attachment of serine to tRNA(Ser). Is also able to aminoacylate tRNA(Sec) with serine, to form the misacylated tRNA L-seryl-tRNA(Sec), which will be further converted into selenocysteinyl-tRNA(Sec).
  Evidence for the pathway: by sequence model
